Immunological mechanism underlying severe fever with thrombocytopenia syndrome (Review)
Overview of the immunological mechanism underlying severe fever with thrombocytopenia syndrome (Review). Tao Yang, et al. Int J Mol Med. 2022 Sep;50(3):118. PMC9333902, F1

SFTSV activates IFN production and cytokine storm to evade the innate immune response. SFTSV RNAs bind to TLR-3 and RIG-1 to activate TRIF, TBK1 and IKK, which in turn activate the NF-κB signaling pathway whilst phosphorylating IRF3 and IRF7. This induces the expression of cytokine, type I and type III IFN genes, promoting the production of inflammatory cytokines, type I and III IFNs. Type I and III IFNs can share the same JAK/STAT pathway by binding to their receptors, which activate the expression of ISGs and antiviral proteins that inhibit viral replication. SFTSV NSs can bind several host proteins to form inclusion bodies, such as RIG-I, TBK1, IKK, IRF3, IRF7, TRIM25, STAT1 and STAT2, leading to severe clinical implications. Red lines indicate inhibition. SFTSV, severe fever with thrombocytopenia syndrome virus; NSs, nonstructural protein; TLR, Toll-like receptor; RIG-I, retinoic acid-inducible gene I; TRIF, TIR-domain-containing adaptor inducing interferon-β; IKK, inhibitor of NF-κB kinase; IPS-1, IFN-β promoter stimulator 1; TBK, TANK-binding kinase 1; IRF, IFN regulatory factor; JAK, Janus kinase; ISGs, IFN-stimulated genes, TRIM, tripartite motif.

Possible Homo sapiens genes, matched automatically to the figure's text: TLR3, TRIM25, IRF3
